Organism: Salmonella typhimurium (strain LT2 / SGSC1412 / ATCC 700720)

Sub-pathway: (S)-dihydroorotate from bicarbonate
Step 1 of 3: Carbamoyl phosphate synthase small chain, gene carA (STM0066), UniProt P14845, EC 6.3.5.5
  hydrogencarbonate + L-glutamine + 2 ATP + H2O = carbamoyl phosphate + L-glutamate + 2 ADP + phosphate + 2 H(+) [RHEA:18633]
  L-glutamine + H2O = L-glutamate + NH4(+) [RHEA:15889]
  Evidence for the pathway: by sequence model
Step 1 of 3: Carbamoyl phosphate synthase large chain, gene carB (STM0067), UniProt P14846, EC 6.3.4.16, 6.3.5.5
  hydrogencarbonate + L-glutamine + 2 ATP + H2O = carbamoyl phosphate + L-glutamate + 2 ADP + phosphate + 2 H(+) [RHEA:18633]
  hydrogencarbonate + NH4(+) + 2 ATP = carbamoyl phosphate + 2 ADP + phosphate + 2 H(+) [RHEA:18029]
  Cofactors: Mg(2+), Mn(2+)
  Evidence for the pathway: by sequence model
Step 2 of 3: Aspartate carbamoyltransferase catalytic subunit, gene pyrB (STM4460), UniProt P0A1Z4, EC 2.1.3.2
  carbamoyl phosphate + L-aspartate = N-carbamoyl-L-aspartate + phosphate + H(+) [RHEA:20013]
  Function: Catalyzes the condensation of carbamoyl phosphate and aspartate to form carbamoyl aspartate and inorganic phosphate, the committed step in the de novo pyrimidine nucleotide biosynthesis pathway.
  Evidence for the pathway: by sequence model
Step 3 of 3: Dihydroorotase, gene pyrC (STM1163), UniProt P06204, EC 3.5.2.3
  (S)-dihydroorotate + H2O = N-carbamoyl-L-aspartate + H(+) [RHEA:24296]
  Cofactors: Zn(2+)
  Evidence for the pathway: by sequence model

Sub-pathway: orotate from (S)-dihydroorotate (quinone route)
Step 1 of 1: Dihydroorotate dehydrogenase (quinone), gene pyrD (STM1058), UniProt P25468, EC 1.3.5.2
  (S)-dihydroorotate + a quinone = orotate + a quinol [RHEA:30187]
  Cofactors: FMN
  Location: Cell membrane; Peripheral membrane protein

Sub-pathway: UMP from orotate
Step 1 of 2: Orotate phosphoribosyltransferase, gene pyrE (STM3733), UniProt P08870, EC 2.4.2.10
  orotidine 5'-phosphate + diphosphate = orotate + 5-phospho-alpha-D-ribose 1-diphosphate [RHEA:10380]
  Cofactors: Mg(2+), Mn(2+)
  Function: Catalyzes the transfer of a ribosyl phosphate group from 5-phosphoribose 1-diphosphate to orotate, leading to the formation of orotidine monophosphate (OMP).
  Evidence for the pathway: by sequence model
Step 2 of 2: Orotidine 5'-phosphate decarboxylase, gene pyrF (STM1707), UniProt P07691, EC 4.1.1.23
  orotidine 5'-phosphate + H(+) = UMP + CO2 [RHEA:11596]
  Evidence for the pathway: by sequence model

Pathway: UMP biosynthesis via de novo pathway (pyrimidine metabolism) in Salmonella typhimurium (strain LT2 / SGSC1412 / ATCC 700720).
